Relations of Homo sapiens LINC01182 in Comparative Toxicogenomics Database, through Pathway Commons

LINC01182 is affected by Aflatoxin B2 alpha [PMID 30157460]; benzo[a]pyrene [PMID 30157460].